# Osbpl9, oxysterol binding protein-like 9 (Rattus norvegicus)

Lipid-related gene in the LIPID MAPS Proteome Database (LMP013155). Gene ID 298369.

Alternate names: oxysterol-binding protein-related protein 9;
Map Location: 5q35